Plscr3 (MGI:MGI:1917560)
GO-CAM causal activity model. Organism: Mus musculus.

Annotated activities:
- Plscr3 acts causally upstream of or within glucose homeostasis [mutant phenotype: PMID 15328404]
- Plscr3 acts causally upstream of or within cholesterol homeostasis [mutant phenotype: PMID 15328404]